Reaction: O2 + 7,8-Dihydroxykynurenate <-> 5-(3-Carboxy-3-oxopropenyl)-4,6-dihydroxypyridine-2-carboxylate (SABIO-RK)